Reaction: acetyl-CoA + L-2,4-diaminobutanoate = H(+) + (2S)-4-acetamido-2-aminobutanoate + CoA
Mass and charge balanced.
Compounds:
- acetyl-CoA (MNXM1104266; chebi:57288), C23H34N7O17P3S, charge -4, SMILES CC(=O)SCCNC(=O)CCNC(=O)[C@H](O)C(C)(C)COP(=O)([O-])OP(=O)([O-])OC[C@H]1O[C@@H](N2C=NC3=C2N=CN=C3N)[C@H](O)[C@@H]1OP(=O)([O-])[O-]
- L-2,4-diaminobutanoate (MNXM840; chebi:58761), C4H11N2O2, charge 1, SMILES [NH3+]CC[C@H]([NH3+])C(=O)[O-]
- H(+) (MNXM1; mnx:PROTON), H, charge 1, SMILES [H+]
- (2S)-4-acetamido-2-aminobutanoate (MNXM2023; chebi:58929), C6H12N2O3, charge 0, SMILES CC(=O)NCC[C@H]([NH3+])C(=O)[O-]
- CoA (MNXM727276; chebi:57287), C21H32N7O16P3S, charge -4, SMILES CC(C)(COP(=O)([O-])OP(=O)([O-])OC[C@H]1O[C@@H](N2C=NC3=C2N=CN=C3N)[C@H](O)[C@@H]1OP(=O)([O-])[O-])[C@@H](O)C(=O)NCCC(=O)NCCS

The same reaction in each source database:
- KEGG: L-2,4-Diaminobutanoate + Acetyl-CoA <=> N(gamma)-Acetyldiaminobutyrate + CoA
- MetaCyc: L-2,4-diaminobutanoate + acetyl-CoA <=> H+ + (2S)-4-acetamido-2-aminobutanoate + coenzyme A
- Rhea: L-2,4-diaminobutanoate + acetyl-CoA = (2S)-4-acetamido-2-aminobutanoate + CoA + H(+)
- ModelSEED: Acetyl-CoA + L-2,4-Diaminobutyrate = CoA + H+ + N-gamma-Acetyldiaminobutyrate

Names: acetyl-CoA:L-2,4-diaminobutanoate N4-acetyltransferase; L-2,4-diaminobutyrate acetyltransferase; 2,4-diaminobutanoate acetyltransferase; DAB acetyltransferase; DABA acetyltransferase; DABAcT; EctA; L-2,4-diaminobutanoate acetyltransferase; R06978; acetyl-CoA:L-2,4-diaminobutanoate 4-N-acetyltransferase; diaminobutyrate acetyltransferase; diaminobutyric acid acetyltransferase
EC numbers: 2.3.1.178 (diaminobutyrate acetyltransferase)
Source identifiers: KEGG R06978, MetaCyc R102-RXN, Rhea 16901, ModelSEED rxn04787
MetaNetX MNXR110695
